A compound

## Properties
- Formula: C18H30O3
- Exact mass: 294.2195
- Mol weight: 294.43

## Pathways
- alpha-Linolenic acid metabolism (map00592)

## Classification
- Lipids > FA  Fatty acyls > FA02 Octadecanoids > FA0200 Other Octadecanoids

This compound is 13(S)-HOT.
KEGG compound C16316
Also called: (9Z,11E,15Z)-(13S)-Hydroxyoctadeca-9,11,15-trienoate; (9Z,11E,15Z)-(13S)-13-Hydroxyoctadeca-9,11,15-trienoic acid; (9Z,11E,13S,15Z)-13-Hydroxyoctadeca-9,11,15-trienoic acid; 13(S)-HOTrE

## Cross-references
- PubChem: 47205624
- LIPIDMAPS: LMFA02000051
- PDB-CCD: T24[PDBj]
- NIKKAJI: J2.801.743J
